Reaction class: O1a-O2b:*-P1b:Z-Z
KEGG reaction class RC02889 (atom-type changes at the reaction centre, the different atoms and the matched atoms)

[Substrate-product pairs]
  Adenylyl selenate / Selenate

[Reactions]
  ATP + Selenate <=> Diphosphate + Adenylyl selenate (R04929)

[Pathways]
  Selenocompound metabolism (rn00450)

[Orthologs]
  bifunctional enzyme CysN/CysC [EC:2.7.7.4 2.7.1.25] (K00955)
  sulfate adenylyltransferase subunit 1 [EC:2.7.7.4] (K00956)
  sulfate adenylyltransferase subunit 2 [EC:2.7.7.4] (K00957)
  sulfate adenylyltransferase [EC:2.7.7.4] (K00958)
  3'-phosphoadenosine 5'-phosphosulfate synthase [EC:2.7.7.4 2.7.1.25] (K13811)
